EC 6.1.1.21: histidine-tRNA ligase (BRENDA) (part 1 of 3)
Reaction: ATP + L-histidine + tRNAHis = AMP + diphosphate + L-histidyl-tRNAHis
Class: Ligases > Forming carbon-oxygen bonds > Ligases forming aminoacyl-tRNA and related compounds
Synonyms: Histidyl-tRNA synthetase, Synthetase, histidyl-transfer ribonucleate, Histidyl-transfer ribonucleate synthetase, Histidine translase, HisRS, Jo-1, Jo-1 antigen, Histidine--tRNA ligase, Histidine--tRNA ligase homolog, histidine-tRNA ligase homolog, histidine-tRNA ligase, HRS, histidyl-transfer RNA synthetase, antihistidyl-tRNA synthetase, histidyl tRNA synthetase, HTS1, class II histidyl-tRNA synthetase, HisRS-1, HisRS-2, mitochondrial histidyl tRNA synthetase, HARS1, HARS2, HARS
BRENDA pathways: histidine metabolism
KEGG pathways: Aminoacyl-tRNA biosynthesis
MetaCyc pathways: tRNA charging

Walker, E.J.; Treacy, G.B.; Jeffrey, P.D. Molecular weights of mitochondrial and cytoplasmic aminoacyl-tRNA synthetases of beef liver and their complexes (1983), Biochemistry, 22, 1934-1941.
Organisms: Bos taurus
Substrates and products: ATP + L-histidine + tRNAHis -> AMP + diphosphate + L-histidyl-tRNAHis
Localisation: cytoplasm; mitochondrion
Source tissue: liver
Molecular weight: 153000 Da (gel filtration, cytoplasmic); 154000 Da (gel filtration, mitochondrial)

Airas, R.K. Differences in the magnesium dependences of the class I and class II aminoacyl-tRNA synthetases from Escherichia coli (1996), Eur. J. Biochem., 240, 223-231.
Organisms: Escherichia coli
Substrates and products: ATP + L-histidine + tRNAHis -> AMP + diphosphate + L-histidyl-tRNAHis
Metals and ions: Mg2+ (enzyme requires three Mg2+ for the activation reaction (including the one in MgATP2-), both MgP2O7- and Mg2P2O7 participate in the pyrophosphorolysis of the aminoacyl adenylate)

Arnez, J.G.; Augustine, J.G.; Francklyn, C.S. The first step of aminoacylation at the atomic level in histidyl-tRNA synthetase (1997), Proc. Natl. Acad. Sci. USA, 8, 7144-7149.
Organisms: Escherichia coli
Protein: wild-type and mutant Arg259His
Substrates and products: ATP + L-histidine + tRNAHis -> AMP + diphosphate + L-histidyl-tRNAHis
Variants: R259H (mutant Arg259His, with 1000fold decreased second order rate constant kcat/Km for the ATP-diphosphate exchange, and 500fold decreased kcat/Km for aminoacylation)
Crystal structure: crystal structure of enzyme-substrate complex with histidyl-tRNA synthetase, ATP, and the amino acid analog histidinyl

Menguito, C.A.; Papaconstantinou, J.; Weigel, P.H. The histidyl-tRNA synthetase from Streptococcus equisimilis: overexpression in Escherichia coli. Purification and characterization (1993), Prep. Biochem., 23, 499-472.
Organisms: Streptococcus dysgalactiae subsp. equisimilis
Protein: native HisRS and fusion HisRS
Substrates and products: ATP + L-histidine + tRNAHis -> AMP + diphosphate + L-histidyl-tRNAHis
Subunits: dimer (2 * 53700, SDS-PAGE with or without reduction)
Molecular weight: 53700 Da (2 * 53700, SDS-PAGE with or without reduction); 94000 Da (gel filtration, active fusion HisRS); 108200 Da (nondenaturing PAGE, active fusion HisRS)
Cloning: overexpression in Escherichia coli of a fusion HisRS, with additional 15 amino acids between the initiator Met and the second amino acid Lys
Purification: native HisRS and fusion HisRS

Francklyn, C.; Harris, D.; Moras, D. Crystallization of histidyl-tRNA synthetase from Escherichia coli (1994), J. Mol. Biol., 241, 275-277.
Organisms: Escherichia coli, Escherichia coli overproducing
Protein: overproducing strain [Escherichia coli, Escherichia coli overproducing]
Substrates and products: ATP + L-histidine + tRNAHis -> AMP + diphosphate + L-histidyl-tRNAHis [Escherichia coli, Escherichia coli overproducing]

Yaremchuk, A.D.; Cusack, S.; Aberg, A.; Gudzera, O.; Kryklivyi, I.; Tukalo, M. Crystallization of Thermus thermophilus histidyl-tRNA synthetase and its complex with tRNAHis (1995), Proteins Struct. Funct. Genet., 22, 426-428.
Organisms: Thermus thermophilus
Substrates and products: ATP + L-histidine + tRNAHis -> AMP + diphosphate + L-histidyl-tRNAHis
Crystal structure: HisRS and its complex with histidine and its cognate tRNAHis

Ruhlmann, A.; Cramer, F.; Englisch, U. Isolation and analysis of mutated histidyl-tRNA synthetases from Escherichia coli (1997), Biochem. Biophys. Res. Commun., 237, 192-201.
Organisms: Escherichia coli
Protein: wild-type and mutants, V-HisRS-R259K, V-HisRS-R259Q, des(A2-G10)-HisRS, des(A2-Q6)-HisRS, V-His-RS (N-terminal addition of valine), and M-HisRS (N-terminal addition of methionine)
Substrates and products: ATP + L-histidine + tRNAHis -> AMP + diphosphate + L-histidyl-tRNAHis; ATP-diphosphate exchange
KM: 0.008 mM for His (HisRS, aminoacylation); 0.011 mM for His (mutant enzyme form M-HisRS, aminoacylation); 0.017 mM for His (mutant enzyme form V-HisRS, mutant enzyme form V-His-RS-R259K, aminoacylation); 0.02 mM for His (mutant enzyme form des(A2-Q6)-HisRS, aminoacylation); 0.06 mM for His (mutant enzyme form des(A2-G10)-HisRS, aminoacylation); 0.22 mM for ATP (mutant enzyme form des(A2-Q6), ATP-diphosphate exchange); 0.3 mM for ATP (mutant enzyme form V-HisRS-R259K, ATP-diphosphate exchange); 0.33 mM for ATP (mutant enzyme form V-HisRS-R259Q, ATP-diphosphate exchange); 0.35 mM for ATP (mutant enzyme form V-HisRS, ATP-diphosphate exchange); 0.39 mM for ATP (mutant enzyme form M-HisRS, ATP-diphosphate exchange); 0.56 mM for ATP (HisRS, ATP-diphosphate exchange); 0.655 mM for ATP (mutant enzyme form des(A2-G10)HisRS, ATP-diphosphate exchange)
kcat: 0.1 s-1 for His (mutant enzyme form V-HisRS-R259K, aminoacylation); 0.2 s-1 for ATP (mutant enzyme form des(A2-G10)-HisRS, ATP-diphosphate exchange); 0.4 s-1 for ATP (mutant enzyme form V-HisRS-R259Q, ATP-diphosphate exchange); 1 s-1 for His (mutant enzyme form des(A2-G10)-HisRS, aminoacylation); 6 s-1 for His (enzyme form with N-terminal addition of methionine M-HisRS, enzyme form with N-terminal addition of valineV-HisRS, aminoacylation); 7 s-1 for His (wild-type HisRS, aminoacylation); 8 s-1 for ATP (enzyme form with N-terminal addition of valine V-HisRS, mutant enzyme form des(A2-Q6)-HisRS, ATP-diphosphate exchange); 9 s-1 for His (mutant enzyme form des(A2-Q6)-HisRS, aminoacylation, ATP, and mutant enzyme form with N-terminal addition of methionine M-HisRS, ATP-diphosphate exchange); 34 s-1 for ATP (HisRS, ATP-diphosphate exchange)
Variants: V-HisRS-R259K (mutants: V-HisRS-R259K, V-HisRS-R259Q, des(A2-G10)-HisRS, des(A2-Q6)-HisRS, V-His-RS with N-terminal addition of valine, and M-HisRS with N-terminal addition of methionine. N-terminal addition of either methionine or valine, or the deletion of 6 amino terminal amino acids deceases the specific aminoacylation activity 2fold to 7fold. Further N-terminal deletions of 10 or 17 amino acids causes 100fold reduced aminoacylation and 10fold reduced ATP-diphosphate exchange. Removal of 18 or more amino acids from the N-terminus results in an inactive enzyme mutants. The two point mutations R259Q and R259K, show blocked histidyl-tRNA synthetase activity without affecting histidine or ATP binding)

Augustine, J.; Francklyn, C. Design of an active fragment of a class II aminoacyl-tRNA synthetase and its significance for synthetase evolution (1997), Biochemistry, 36, 3473-3482.
Organisms: Escherichia coli
Protein: full-length enzyme and a 320-residue fragment (NcatHisRS) truncated immediately following motif 3
Substrates and products: ATP + L-histidine + tRNAHis -> AMP + diphosphate + L-histidyl-tRNAHis (also active with tRNAHisCUA, very weak activity with U73tRNAHisGUG); ATP + L-histidine + tRNAHisCUA -> AMP + diphosphate + L-histidyl-tRNAHisCUA; ATP + L-histidine + U73tRNAHisGUG -> AMP + diphosphate + L-histidyl-U73tRNAHisGUG; ATP + L-histidine + wild type tRNAHis -> AMP + diphosphate + L-histidyl-tRNAHis; ATP-diphosphate exchange
KM: 0.00031 mM for U73tRNAHisGUG (tuncated enzyme form NcatHisRS, aminoacylation); 0.00056 mM for tRNAHis (truncated enzyme form NcatHisRS, aminoacylation); 0.0014 mM for tRNAHis (full-length HisRS, aminoacylation); 0.0016 mM for U73tRNAHisGUG (full-length HisRS, aminoacylation); 0.0055 mM for tRNAHisCUA (tuncated enzyme form NcatHisRS, aminoacylation); 0.013 mM for tRNAHisCUA (full-length HisRS, aminoacylation); 0.03 mM for His (wild-type HisRS, ATP-diphosphate exchange); 0.046 mM for His (tuncated enzyme form NcatHisRS, ATP-diphosphate exchange); 0.74 mM for ATP (truncated enzyme form NcatHisRS, ATP-diphosphate exchange); 0.89 mM for ATP (wild-type HisRS, ATP-diphosphate exchange)
kcat: 0.005 s-1 for U73tRNAHisGUG (full-length HisRS, aminoacylation); 0.016 s-1 for U73tRNAHisGUG (truncated enzyme form NcatHisRS, aminoacylation); 0.17 s-1 for ATP (truncated enzyme form NcatHisRS, ATP-diphosphate exchange); 0.19 s-1 for His (truncated enzyme form NcatHisRS, ATP-diphosphate exchange); 0.26 s-1 for tRNAHisCUA (truncated enzyme form NcatHisRS, aminoacylation); 0.64 s-1 for wild type tRNAHis (truncated enzyme form NcatHisRS, aminoacylation); 1.5 s-1 for tRNAHisCUA (full-length HisRS, aminoacylation); 2.6 s-1 for wild type tRNAHis (full-length HisRS, aminoacylation); 120 s-1 for ATP (wild-type HisRS, ATP-diphosphate exchange); 142 s-1 for His (wild-type HisRS, ATP-diphosphate exchange)
Variants: NcatHisRS (320-residue fragment, NcatHisRS, truncated immediately following motif 3 catalyzes both the the specific aminoacylation of tRNA and ATP-diphosphate exchange, albeit less efficiently than the full length enzyme. NcatHisRs shows no mischarging of noncognate tRNAs but exhibits reduced selectivity for the C73 discriminator base. NcatHisRs is monomeric, indicating that the C-terminal domain is essential for maintaining the dimeric structure of the enzyme)

Aberg, A.; Yaremchuk, A.; Tukalo, M.; Rasmussen, B.; Cusack, S. Crystal structure analysis of the activation of histidine by Thermus thermophilus histidyl-tRNA synthetase (1997), Biochemistry, 36, 3084-3094.
Organisms: Thermus thermophilus
Substrates and products: ATP + L-histidine + tRNAHis -> AMP + diphosphate + L-histidyl-tRNAHis
Crystal structure: enzyme in complex with histidine

Menguito, C.A.; Keherly, M.J.; Tang, C.Y.; Papaconstantinou, J.; Weigel, P.H. Molecular cloning, sequence, structural analysis and expression of the histidyl-tRNA synthetase gene from Streptococcus equisimilis (1993), Nucleic Acids Res., 21, 615-620.
Organisms: Streptococcus dysgalactiae subsp. equisimilis
Substrates and products: ATP + L-histidine + tRNAHis -> AMP + diphosphate + L-histidyl-tRNAHis
Variants: overexpression in Escherichia coli, as a fusion protein containing additional 15 amino acids
Subunits: dimer (2 * 47932, calculation from nucleotide sequence, wild-type enzyme)
Molecular weight: 47932 Da (2 * 47932, calculation from nucleotide sequence, wild-type enzyme)
Cloning: overexpression in Escherichia coli, as a fusion protein containing an additional 15 amino acids

Rudinger, J.; Felden, B.; Florentz, C.; Giege, R. Strategy for RNA recognition by yeast histidyl-tRNA synthetase (1997), Bioorg. Med. Chem., 5, 1001-1009.
Organisms: Saccharomyces cerevisiae
Substrates and products: ATP + L-histidine + tRNAHis -> AMP + diphosphate + L-histidyl-tRNAHis (strategy for RNA recognition by the enzyme)

Vazquez-Abad, D.; Carson, J.H.; Rothfield, N. Localization of histidyl-tRNA synthetase (Jo-1) in human laryngeal epithelial carcinoma cell line HEp-2 cells) (1996), Cell Tissue Res., 286, 487-491.
Organisms: Homo sapiens
Substrates and products: ATP + L-histidine + tRNAHis -> AMP + diphosphate + L-histidyl-tRNAHis
Localisation: cytoplasm; mitochondrion; nucleus
Source tissue: HEp-2 cell

Arnez, J.G.; Harris, D.C.; Mitschler, A.; Rees, B.; Francklyn, C.S.; Moras, D. Crystal structure of histidyl-tRNA synthetase from Escherichia coli complexed with histidyl-adenylate (1995), EMBO J., 14, 4143-4155.
Organisms: Escherichia coli
Substrates and products: ATP + L-histidine + tRNAHis -> AMP + diphosphate + L-histidyl-tRNAHis
Crystal structure: crystal structure of histidyl-tRNA synthetase complexed with histidyl-adenylate, at 2.6 A

De Lorenzo, F.; di Natale, P.; Schechter, A.N. Chemical and physical studies on the structure of the histidyl transfer ribonucleic acid synthetase from Salmonella typhimurium (1974), J. Biol. Chem., 249, 908-913.
Organisms: Salmonella enterica subsp. enterica serovar Typhimurium
Substrates and products: ATP + L-histidine + tRNAHis -> AMP + diphosphate + L-histidyl-tRNAHis
Subunits: dimer (2 * 40000, centrifugation on guanidine HCl, SDS-PAGE)
Molecular weight: 40000 Da (2 * 40000, centrifugation on guanidine HCl, SDS-PAGE); 78000 Da (high speed equilibrium centrifugation); 92000 Da (gel filtration)
Stability: 4°C, in dilute solutions stable for a few days
Storage: -20°C, 50% glycerol, 2 mM 2-mercaptoethanol, stable for months

De Lorenzo, F.; Ames, B.N. Histidine regulation in Salmonella typhimurium. VII. Purification and general properties of the histidyl transfer ribonucleic acid synthetase (1970), J. Biol. Chem., 245, 1710-1716.
Organisms: Salmonella enterica subsp. enterica serovar Typhimurium
Substrates and products: ATP + L-histidine + tRNAHis -> AMP + diphosphate + L-histidyl-tRNAHis
KM: 0.00011 mM for tRNAHis; 0.025 mM for His (aminoacylation); 0.14 mM for ATP
Specific activity: 5.087 µmol/min/mg
pH optimum: 7.2-7.8 (Tris-HCl buffer)
pH range: 6.5-7.8 (6.5: about 40% of maximal activity, 7.2-7.8: maximal activity)
Temperature optimum: 37 °C
Temperature range: 25-45 °C (25°C: about 40% of maximal activity, 45°C: about 20% of maximal activity)
Stability: 2-mercaptoethanol stabilizes the enzyme; bovine serum albumin required to prevent inactivation
Storage: -20°C, no loss of activity after 6 months

Kalousek, F.; Konigsberg, W.H. Purification and characterization of histidyl transfer ribonucleic acid synthetase of Escherichia coli (1974), Biochemistry, 13, 999-1006.
Organisms: Escherichia coli
Protein: K12
Reaction and mechanism: ATP + L-histidine + tRNAHis = AMP + diphosphate + L-histidyl-tRNAHis (two molecules of ATP and histidine are bound per molecule of enzyme)
Substrates and products: ATP + L-histidine + tRNAHis -> AMP + diphosphate + L-histidyl-tRNAHis
Metals and ions: Mg2+ (optimal concentration: 5-10 mM, inhibition at 15 mM)
Inhibitors (-): 1,2,4-Triazole-3-alanine; D-histidine; diphosphate (weak); L-histidinol; Mg2+ (inhibition at 15 mM, optimal activation at 5-10 mM); N-Acetylhistidine; NEM; p-chloromercuribenzoate (L-His, ATP, and Mg2+ protect)
Specific activity: 121.8 µmol/min/mg
Subunits: dimer (2 * 42500, SDS-PAGE); at temperatures above 25 C, the enzyme tends to aggregate giving forms with a MW 90000 and 175000
Molecular weight: 42500 Da (2 * 42500, SDS-PAGE); 85000 Da (gel filtration)
pH optimum: 7.4 (histidyl-tRNA formation); 8-9 (histidine-dependent ATP-diphosphate exchange)
Thermal stability: 37 °C (in presence of 2-mercaptoethanol stable for 5 h, 40% loss of activity after 12 h. In absence of 2-mercaptoethanol total loss of activity in a few min)
Stability: 2-mercaptoethanol stabilizes the enzyme
Storage: -20°C, 50% glycerol, 5 mM 2-mercaproethanol, stable for more than 4 months

Boguslawski, G.; Vodkin, M.H.; Finkelstein, D.B.; Fink, G.R. Histidyl-tRNAs and histidyl-tRNA synthetases in wild type and cytoplasmic petite mutants of Saccharomyces cerevisiae (1974), Biochemistry, 13, 4659-4667.
Organisms: Saccharomyces cerevisiae
Protein: wild-type S288C and cytoplasmic petite mutant EB2
Substrates and products: ATP + L-histidine + tRNAHis -> AMP + diphosphate + L-histidyl-tRNAHis (the cytoplasmic enzyme efficiently charges bulk E. coli tRNA, the mitochondrial enzyme does not charge it)
KM: 0.0006 mM for His (peptite mutant EB2 mitochondrial enzyme); 0.0009 mM for His (wild-type mitochondrial enzyme); 0.001 mM for His (petite mutant EB2 cytoplasmic enzyme); 0.0018 mM for His (wild-type cytoplasmic enzyme); 0.08 mM for His (wild-type mitochondrial enzyme); 0.14 mM for ATP (ATP, , wild-type cytoplasmic enzyme)
Localisation: cytoplasm

Lepore, G.C.; di Natale, P.; Guarini, L.; de Lorenzo, F. Histidyl-tRNA synthetase from Salmonella typhimurium: specificity in the binding of histidine analogues (1975), Eur. J. Biochem., 56, 369-374.
Organisms: Salmonella enterica subsp. enterica serovar Typhimurium
Substrates and products: ATP + L-histidine + tRNAHis -> AMP + diphosphate + L-histidyl-tRNAHis; ATP-diphosphate exchange
Inhibitors (-): 1,2,4-triazole-DL-alanine; 4-Imidazole propionic acid; alpha-methyl-DL-histidine; DL-homocysteine; Histamine dihydrochloride; L-histidinol; L-histidinol phosphate; L-Histidyl-L-histidine sesquihydrate; L-Hydrazinoimidazoylpropionic acid; N-Acetylhistidine; N-Formyl-L-histidine

Di Natale, P.; Schechter, A.N.; Lepore, G.C.; de Lorenzo, F. Histidyl transfer ribonucleic acid synthetase from Salmonella typhimurium. Interaction with substrate and ATP analogues (1976), Eur. J. Biochem., 62, 293-298.
Organisms: Salmonella enterica subsp. enterica serovar Typhimurium
Substrates and products: ATP + L-histidine + tRNAHis -> AMP + diphosphate + L-histidyl-tRNAHis; dATP + L-histidine + tRNAHis -> dAMP + diphosphate + L-histidyl-tRNAHis (very poor substrate)
Inhibitors (-): ADP; AMP (noncompetitive)

Kane, S.M.; Vugrincic, C.; Finbloom, D.S.; Smith, D.W.E. Purification and some properties of the histidyl-tRNA synthetase from cytosol of rabbit reticulocytes (1978), Biochemistry, 17, 1509-1514.
Organisms: Oryctolagus cuniculus
Substrates and products: ATP + L-histidine + tRNAHis -> AMP + diphosphate + L-histidyl-tRNAHis
Metals and ions: KCl (optimal concentration is 45 mM in absence of KCl, 5 mM in presence of 160 mM KCl); Mg2+ (optimal concentration is 45 mM in absence of KCl, 5 mM in presence of 160 mM KCl)
Inhibitors (-): p-hydroxymercuribenzoate
KM: 0.000004 mM for tRNAHisII (substrate from rabbit reticuloytes); 0.000006 mM for tRNAHis (unfractionated substrate from rabbit liver or rabbit reticulocyte tRNAHisI); 0.0005 mM for L-His; 0.08 mM for His (ATP)
Specific activity: 0.687 µmol/min/mg
Localisation: cytosol
Source tissue: reticulocyte
Subunits: dimer (2 * 64000, SDS-PAGE)
Molecular weight: 64000 Da (2 * 64000, SDS-PAGE); 122000 Da (sucrose density gradient centrifugation)
pH optimum: 8-8.5
pH range: 6.5-9 (enzyme activity does not vary much in this range)
Stability: no stabilization by glycerol or His, ATP or unfractionated tRNA at concentrations similar to those in the enzyme assay; stability is reduced at protein concentrations of less than 0.015 mg/ml
Storage: -85°C, stable for many months

Chen, C.C.; Somberg, E.W. Purification and characterization of histidyl-transfer RNA synthetase from Neurospora crassa (1980), Biochim. Biophys. Acta, 613, 514-525.
Organisms: Neurospora crassa
Substrates and products: ATP + L-histidine + tRNAHis -> AMP + diphosphate + L-histidyl-tRNAHis
Metals and ions: Mg2+ (optimal concentration is 20 mM)
Inhibitors (-): Argininosuccinic acid (poor inhibitor); Imidazoleglycerol phosphate; Indoleglycerol phosphate; L-histidinol; ornithine (poor inhibitor)
KM: 0.00012 mM for tRNAHis (aminoacylation); 0.0058 mM for His (aminoacylation); 0.59 mM for ATP (aminoacylation)
Source tissue: mycelium
Subunits: dimer (2 * 62500, SDS-PAGE)
Molecular weight: 62500 Da (2 * 62500, SDS-PAGE); 125000 Da (gel filtration)
Stability: bovine serum albumin required to prevent inactivation; loss of activity after freezing and thawing
Storage: -20°C, 10 mM Hepes, pH 7.4, 1 mM magnesium acetate, 1 mM KCl, 0.5 mM DTT, 0.1 mM phenylmethylsulfonyl fluoride, 50% glycerol, stable for 6 months

Eisenbeis, S.J.; Parker, J. Strains of Escherichia coli carrying the structural gene for histidyl-tRNA synthetase on a high copy-number plasmid (1981), Mol. Gen. Genet., 183, 115-122.
Organisms: Escherichia coli
Protein: overproducing strain with a high copy number plasmid carrying the Escherichia coli hisS gene
Substrates and products: ATP + L-histidine + tRNAHis -> AMP + diphosphate + L-histidyl-tRNAHis

Yang, D.C.H.; Dang, C.V.; Arnett, F.C. Rat liver histidyl-tRNA synthetase. Purification and inhibition by the myositis-specific anti-Jo-1 autoantibody (1984), Biochem. Biophys. Res. Commun., 120, 15-21.
Organisms: Homo sapiens, Rattus norvegicus
Substrates and products: ATP + L-histidine + tRNAHis -> AMP + diphosphate + L-histidyl-tRNAHis [Homo sapiens, Rattus norvegicus]
Inhibitors (-): Myositis-specific anti-Jo-1 autoantibody [Homo sapiens, Rattus norvegicus]
Specific activity: 0.618 µmol/min/mg [Rattus norvegicus]
Source tissue: HeLa cell [Homo sapiens]; liver [Rattus norvegicus]
Subunits: dimer (2 * 64000, SDS-PAGE) [Rattus norvegicus]
Molecular weight: 64000 Da (2 * 64000, SDS-PAGE) [Rattus norvegicus]
Application: medicine (purified Jo-1 antigen will be useful in determining the role of anti-Jo-1 in the pathogenesis of polymyositis) [Rattus norvegicus]

Gerken, S.C.; Andrulis, I.L.; Arfin, S.M. Histidyl-tRNA synthetase of Chinese hamster ovary cells contains phosphoserine (1986), Biochim. Biophys. Acta, 869, 215-217.
Organisms: Cricetulus griseus
Substrates and products: ATP + L-histidine + tRNAHis -> AMP + diphosphate + L-histidyl-tRNAHis
Metals and ions: PO43- (enzyme contains phosphoserine, phosphoprotein)
Source tissue: ovary cell line
Purification: partial

Walker, E.J.; Jeffrey, P.D. Purification of bovine liver histidyl-tRNA synthetase, the Jo-1 antigen of polymyositis (1987), Biol. Chem. Hoppe-Seyler, 368, 531-537.
Organisms: Bos taurus
Substrates and products: ATP + L-histidine + tRNAHis -> AMP + diphosphate + L-histidyl-tRNAHis
Source tissue: liver
Subunits: dimer (2 * 80000, SDS-PAGE)
Molecular weight: 80000 Da (2 * 80000, SDS-PAGE); 160000 Da (electrophoresis under nondenaturing conditions)
Application: medicine (the autoantibody anti-Jo-1 is a useful diagnostic tool since the antibody is very specific for polymyositis)

Tsui, F.W.L.; Siminovitch, L. Isolation, structure and expression of mammalian genes for histidyl-tRNA synthetase (1987), Nucleic Acids Res., 15, 3349-3367.
Organisms: Homo sapiens
Protein: expression in Cis 1 cells
Substrates and products: ATP + L-histidine + tRNAHis -> AMP + diphosphate + L-histidyl-tRNAHis
Cloning: expression in Cos-1 cells

Fahoum, S.K.; Yang, D.C.H. Purification of mammalian histidyl-tRNA synthetase and its interaction with myositis-specific anti-Jo-1 antibodies (1987), Biochemistry, 26, 5871-5877.
Organisms: Rattus norvegicus
Natural substrates and products: 1. plays an important role in the regulation of protein degradation as well as in protein biosynthesis. 2. involvement of tRNAHis and possibly histidyl-tRNA synthetase in a nonlysosomal ubiquitin-dependent and ATP-dependent protein degradation pathway. 3. involvement in autoimmune diseases
Substrates and products: ATP + L-histidine + tRNAHis -> AMP + diphosphate + L-histidyl-tRNAHis
Inhibitors (-): Myositis-specific anti-Jo-1 autoantibody
Source tissue: liver
Subunits: dimer (2 * 50000, SDS-PAGE)
Molecular weight: 50000 Da (2 * 50000, SDS-PAGE); 96000 Da (gel filtration, measurement of the sedimentation coefficient); 115000 Da (gel filtration)
Renaturation: denaturation with SDS, renatured enzyme shows 10% recovery of activity

Biswas, T.; Miller, F.W.; Plotz, P.H. Stimulation and partial stabilization of human histidyl-tRNA synthetase by hemoglobin (1988), FEBS Lett., 229, 203-205.
Organisms: Homo sapiens
Substrates and products: ATP + L-histidine + tRNAHis -> AMP + diphosphate + L-histidyl-tRNAHis
Activators (+): Hematin (can substitute for hemoglobin in stimulation); hemoglobin (2 mg/ml, stimulates)
Source tissue: HeLa cell
Stability: hemoglobin partially preserves the enzyme activity of preparations during storage at -80°C; hemoglobin, 2 mg/ml, partially restores the activity of the enzyme stored at low concentrations, below 0.01 mg/ml

Castronuovo Lepore, G.; Geraci, G.; Abrescia, P.; de Lorenzo, F. Histidyl-transfer-ribonucleic-acid synthetase from Salmonella typhimurium. Studies of the sulfhydryl groups (1976), Eur. J. Biochem., 65, 171-176.
Organisms: Salmonella enterica subsp. enterica serovar Typhimurium
Substrates and products: ATP + L-histidine + tRNAHis -> AMP + diphosphate + L-histidyl-tRNAHis
Stability: sulfhydryl groups are involved in the stabilization of the native structure of the enzyme

O'Hanlon, T.P.; Miller, F.W. Genomic organization, transcriptional mapping, and evolutionary implications of the human bi-directional histidyl-tRNA synthetase locus (HARS/HARSL) (2002), Biochem. Biophys. Res. Commun., 294, 609-614.
Organisms: Homo sapiens
Protein: HARS1 (P12081), HARS2 (P49590) (HARS2 (P49590): histidyl-tRNA synthetase-like enzyme)
Natural substrates and products: ATP + L-histidine + tRNAHis -> AMP + diphosphate + L-histidyl-tRNAHis (phylogenetic and evolutionary development)
Substrates and products: ATP + L-histidine + tRNAHis -> AMP + diphosphate + L-histidyl-tRNAHis
Cofactors: ATP
Cloning: determination of DNA sequence, genomic organization, and chromosome mapping to 5q31.3
Names used: HisRS; Histidine translase; histidine-tRNA ligase; histidine-tRNA ligase homolog; Histidyl-transfer ribonucleate synthetase; Histidyl-tRNA synthetase; Jo-1; Jo-1 antigen; Synthetase, histidyl-transfer ribonucleate

Qiu, X.; Janson, C.A.; Blackburn, M.N.; Chhohan, I.K.; Hibbs, M.; Abdel-Meguid, S.S. Cooperative structural dynamics and a novel fidelity mechanism in histidyl-tRNA synthetases (1999), Biochemistry, 38, 12296-12304.
Organisms: Staphylococcus aureus
Protein: hisS (P60911)
Reaction and mechanism: ATP + L-histidine + tRNAHis = AMP + diphosphate + L-histidyl-tRNAHis (mechanism, active site structure, ligand induced structural changes, highly cooperative dynamics)
Natural substrates and products: ATP + L-histidine + tRNAHis -> AMP + diphosphate + L-histidyl-tRNAHis
Substrates and products: ATP + L-histidine + tRNAHis -> AMP + diphosphate + L-histidyl-tRNAHis (histidine A motif, Arg257-Tyr262, is essential for substrate recognition, a loop, Gly52-Lys62, controls the communication between histidine and ATP binding sites, the motif loop, Glu114-Arg120, binds ATP, an insertion domain binds tRNA)
Cofactors: ATP
Crystal structure: purified recombinant apoenzyme at 8 mg/ml, sitting drop method, protein solution: 20 mM Tris, pH 7.5, 0.2 M NaCl, 1 mM EDTA, 1 mM DTT, plus equal volume of well solution: 0.1 M sodium citrate, pH 5.6, 0.2 M sodium/potassium tartrate, 1.8 M ammonium sulfate, several days at room temperature, X-ray diffraction structure determination at 2.7 A resolution, and analysis
Cloning: overexpression in Escherichia coli DH5alpha
Purification: recombinant from Escherichia coli
Names used: HisRS; Histidine translase; histidine-tRNA ligase; histidine-tRNA ligase homolog; Histidyl-transfer ribonucleate synthetase; Histidyl-tRNA synthetase; Jo-1; Jo-1 antigen; Synthetase, histidyl-transfer ribonucleate

Connolly, S.A.; Rosen, A.E.; Musier-Forsyth, K.; Francklyn, C.S. G-1:C73 recognition by an arginine cluster in the active site of Escherichia coli histidyl-tRNA synthetase (2004), Biochemistry, 43, 962-969.
Organisms: Escherichia coli
Reaction and mechanism: ATP + L-histidine + tRNAHis = AMP + diphosphate + L-histidyl-tRNAHis (interaction mechanism of RNA substrate and enzyme, active site structure)
Natural substrates and products: ATP + L-histidine + tRNAHis -> AMP + diphosphate + L-histidyl-tRNAHis
Substrates and products: ATP + L-histidine + synthetic tRNAHis A-1 -> AMP + diphosphate + L-histidyl-tRNAHis; ATP + L-histidine + synthetic tRNAHis G-1 -> AMP + diphosphate + L-histidyl-tRNAHis; ATP + L-histidine + wild-type full length tRNAHis G-1 -> AMP + diphosphate + L-histidyl-tRNAHis (activity is highly dependent upon the recognition of the unique G-1:C73 base pair and the 5'-monophosphate); substrate specificity for the N-1 base of wild-type enzyme and mutants, overview
Cofactors: ATP
Metals and ions: Mg2+
KM: kinetics and substrate specificity; 0.00034 mM for wild-type full length tRNAHis G-1 (7.5, 37°C, wild-type enzyme); 0.00096 mM for synthetic tRNAHis A-1 (7.5, 37°C, wild-type enzyme); 0.0012 mM for synthetic tRNAHis G-1 (7.5, 37°C, wild-type enzyme); 0.0025 mM for synthetic tRNAHis G-1 (7.5, 37°C, enzyme mutant R123A); 0.0026 mM for synthetic tRNAHis A-1 (7.5, 37°C, enzyme mutant R123A); 0.0048 mM for wild-type full length tRNAHis G-1 (7.5, 37°C, enzyme mutant R123A); 0.0055 mM for synthetic tRNAHis A-1 (7.5, 37°C, enzyme mutant R9H); 0.0058 mM for wild-type full length tRNAHis G-1 (7.5, 37°C, enzyme mutant R116A); 0.0063 mM for synthetic tRNAHis A-1 (7.5, 37°C, enzyme mutant R116A); 0.0081 mM for synthetic tRNAHis G-1 (7.5, 37°C, enzyme mutant R116A); 0.015 mM for wild-type full length tRNAHis G-1 (7.5, 37°C, enzyme mutant R9H); 0.0178 mM for synthetic tRNAHis G-1 (7.5, 37°C, enzyme mutant R9H)
kcat: 0.002 s-1 for synthetic tRNAHis A-1 (7.5, 37°C, enzyme mutant R123A); 0.012 s-1 for synthetic tRNAHis A-1 (7.5, 37°C, enzyme mutant R116A); 0.018 s-1 for synthetic tRNAHis A-1 (7.5, 37°C, wild-type enzyme); 0.024 s-1 for synthetic tRNAHis A-1 (7.5, 37°C, enzyme mutant R9H); 0.11 s-1 for synthetic tRNAHis G-1 (7.5, 37°C, enzyme mutant R123A); 0.12 s-1 for wild-type full length tRNAHis G-1 (7.5, 37°C, enzyme mutant R123A); 0.13 s-1 for synthetic tRNAHis G-1 (7.5, 37°C, enzyme mutant R116A); 0.76 s-1 for synthetic tRNAHis G-1 (7.5, 37°C, enzyme mutant R9H); 1.76 s-1 for wild-type full length tRNAHis G-1 (7.5, 37°C, enzyme mutant R116A); 2.04 s-1 for wild-type full length tRNAHis G-1 (7.5, 37°C, wild-type enzyme); 2.5-4 s-1 for wild-type full length tRNAHis G-1 (7.5, 37°C, enzyme mutant R9H); 2.54 s-1 for wild-type full length tRNAHis G-1 (7.5, 37°C, enzyme mutant R9H); 2.94 s-1 for wild-type full length tRNAHis G-1 (7.5, 37°C, enzyme mutant R116A); 2.94 s-1 for wild-type full length tRNAHis G-1 (7.5, 37°C, wild-type enzyme); 4.75 s-1 for synthetic tRNAHis G-1 (7.5, 37°C, wild-type enzyme); 6.08 s-1 for synthetic tRNAHis G-1 (7.5, 37°C, enzyme mutant R9H)
Variants: Q118E (site-directed point mutagenesis of an active site residue, reduced kcat but unaltered Km with wild-type tRNAHis G-1); R116A (site-directed mutagenesis, reduced activity, increased specificity for the wild-type full length tRNAHis G-1); R123A (site-directed point mutagenesis of an active site residue, reduced activity, increased specificity for the wild-type full length tRNAHis G-1); R9H (site-directed point mutangenesis, increased activity with wild-type full length tRNAHis G-1, reduced activity with the synthetic tRNAHis G-1 and A-1 substrates, increased specificity for the wild-type full length tRNAHis G-1)
pH optimum: 7.5 (assay at)
Temperature optimum: 25 °C (assay at)
Cloning: DNA sequence determination and expression in strain JM105 of wild-type and mutant enzymes
Purification: recombinant wild-type enzyme and mutants
Names used: HisRS; Histidine translase; histidine-tRNA ligase; histidine-tRNA ligase homolog; Histidyl-transfer ribonucleate synthetase; Histidyl-tRNA synthetase; Jo-1; Jo-1 antigen; Synthetase, histidyl-transfer ribonucleate